Ctps2: innate immunity interactions
Curated in InnateDB. Organism: Mus musculus.

- Ctps2 interacts with Irf8 (physical association; Ctps2 dna). chromatin immunoprecipitation array, macrophage, ascites, PMID 21731497